# The H+- or Na+-translocating Bacterial Flagellar Motor/ExbBD Outer Membrane Transport Energizer (Mot/Exb) Superfamily (TC 1.A.30)

Transporter Classification Database family. Class 1: Channels/Pores; subclass 1.A: α-Type Channels. 35 transport systems.

Subfamily 1.A.30.1: The H+- or Na+-translocating Bacterial Flagellar Motor (Mot) Family

1.A.30.1.1  The flagellar motor (pmf-dependent) (MotA-MotB). TMSs 3 and 4 of MotA and the single TMS of MotB comprise the proton channel, which is inactive until the complex assembles into a motor. Hosking et al. 2006 identify a periplasmic segment of the MotB protein that acts as a plug to prevent premature proton flow. The plug is in the periplasm just C-terminal to the MotB TMS flanked by Pro52 and Pro65. The Pro residues and Ile58, Tyr61, and Phe62 are essential for plug function (Hosking et al. 2006). Leu46 of MotB acts as the gate for hydronium ion permeation, which induced the formation of a water wire that may mediate the proton transfer to Asp32 in MotB. The free energy barrier for H3O+ permeation was consistent with the proton transfer rate deduced from the flagellar rotational speed and number of protons per rotation, which suggests that gating is the rate-limiting step. Structure and dynamics of MotA/B with nonprotonated and protonated Asp32, Val43Met, and Val43Leu mutants in MotB were investigated using molecular dynamics simulation (Nishihara and Kitao 2015). A narrowing of the channel was observed in the mutants, which is consistent with the size-dependent ion selectivity. In MotA/B with the nonprotonated Asp32, the A3 segment in MotA maintained a kink whereas the protonation induced a straighter shape. Assuming that the cytoplasmic domain not included in the atomic model moves as a rigid body, the protonation/deprotonation of Asp32 is inferred to induce a ratchet motion of the cytoplasmic domain, which may be correlated to the motion of the flagellar rotor (Nishihara and Kitao 2015).
Example: MotA and MotB of E. coli [The mechanism of proton passage and coupling to flagellar rotation has been proposed (Nishihara and Kitao 2015). About a dozen MotA/B complexes are anchored to the peptidoglycan layer around the motor through the C-terminal peptidoglycan-binding domain of MotB (Castillo et al. 2013). Dynamic permeation by hydronium ions, sodium ions, and water molecules has been observed using steered molecular dynamics simulations, and free energy profiles for ion/water permeation were calculated (Kitao and Nishihara 2017). They also examined the possible ratchet motion of the cytoplasmic domain induced by the protonation/deprotonation cycle of the MotB proton binding site, Asp32. The motor (MotAB) consists of a dynamic population of mechanosensitive stators that are embedded in the inner membrane and activate in response to external load. This entails assembly around the rotor, anchoring to the peptidoglycan layer to counteract torque from the rotor and opening of a cation channel to facilitate an influx of cations, which is converted into mechanical rotation. Stator complexes are comprised of four copies of an integral membrane A subunit and two copies of a B subunit. Each B subunit includes a C-terminal OmpA-like peptidoglycan-binding (PGB) domain. This is thought to be linked to a single N-terminal transmembrane helix by a long unstructured peptide, which allows the PGB domain to bind to the peptidoglycan layer during stator anchoring. The high-resolution crystal structures of flagellar motor PGB domains from Salmonella enterica have been solved (Liew et al. 2017). Change in the C ring conformation for switching and rotation involve loose and tight intersubunit interactions (Sakai et al. 2019)., Proteobacteria]
Substrates: sodium(1+), hydron, proton
Proteins: motA (P09348) - Motility protein A - Escherichia coli (strain K12) - 4 TMS - Cell inner membrane / Multi-pass membrane protein; motB (P0AF06) - Motility protein B - Escherichia coli (strain K12) - 1 TMS
PMIDs: 6090403, 9097040, 9278503, 16738553, 3007435, 1719217, 7643400, 15919996, 2002011, 2447650, 2061285
Pfam: PF01618, PF00691

1.A.30.1.2  The flagellar motor (smf-dependent) (PomAB; MotXY) (Okabe et al., 2005). PomB interacts with the third TMS of PomA in the Na+-driven polar flagellum (Yakushi et al. 2004). Sodium-powered stators of the flagellar motor can generate torque in the presence of the sodium channel blocker, phenamil, with mutations near the peptidoglycan-binding region of PomB (Ishida et al. 2019). FliL associates with the flagellar stator in the sodium-driven Vibrio motor (Lin et al. 2018). When the ion channel is closed, PomA and PomB interact strongly. When the ion channel opens, PomA interacts less tightly with PomB. The plug and loop between TMSs 1 and 2 regulate activation of the stator, which depends on the binding of sodium ion to the D24 residue of PomB (Nishikino et al. 2019). The PomA helices parallel to the inner membrane play roles in the hoop-like function in securing the stability of the stator complex and the ion conduction pathway (Nishikino et al. 2022). Na+-binding sites are formed by critical aspartic acid and threonine residues located in the TMSs of PomAB (Kojima et al. 2023). Vibrio alginolyticus forms a single flagellum at its cell pole. FlhF and FlhG are the main proteins responsible for the polar formation of the single flagellum. MS-ring formation in the flagellar basal body appears to be an initiation step for flagellar assembly. The MS-ring is formed by a single protein, FliF, which has two transmembrane (TM) segments and a large periplasmic region. FlhF is required for the polar localization of Vibrio FliF, and FlhF facilitated MS-ring formation when FliF was overexpressed in E. coli cells. These results suggest that FlhF interacts with FliF to facilitate MS-ring formation. Fukushima et al. 2023 detected this interaction using Vibrio FliF fragments fused to a tag of Glutathione S-transferase (GST) in E. coli. The N-terminal 108 residues of FliF, including the first TMS and the periplasmic region, could pull FlhF down. In the first step, Signal Recognition Particle (SRP) and its receptor are involved in the transport of membrane proteins to target them, which delivers them to the translocon. FlhF may have a similar or enhanced function as SRP, which binds to a region rich in hydrophobic residues (Fukushima et al. 2023).
Example: PomAB/MotXY of Vibrio alginolyticus PomA (O06873) PomB (O06874) MotX (BAB63401) MotY (BAA12313) [Bacteria]
Substrates: sodium(1+)
Proteins: pomA (O06873) - Chemotaxis protein PomA - Vibrio alginolyticus - 4 TMS - Cell inner membrane / Multi-pass membrane protein; O06874 - PomB - Vibrio alginolyticus - 1 TMS - Cell inner membrane / Multi-pass membrane protein; P74944 - MotY - Vibrio alginolyticus - 1 TMS - Membrane / Single-pass type I membrane protein; Q93R25 - MotX - Vibrio alginolyticus - Membrane / Single-pass type I membrane protein
Structures: 2ZF8, 3WPW, 3WPX
PMIDs: 9260952, 8636046
Pfam: PF01618, PF00691, PF08238

1.A.30.1.3  The flagellar motor (pmf-dependent) (MotAB) (Ito et al., 2004)
Example: MotAB of Bacillus subtilis MotA (P28611) MotB (P28612) [Bacteria]
Substrates: hydron
Proteins: motA (P28611) - Motility protein A - Bacillus subtilis (strain 168) - 4 TMS - Cell membrane / Multi-pass membrane protein; motB (P28612) - Motility protein B - Bacillus subtilis (strain 168) - 1 TMS - Cell membrane / Single-pass type II membrane protein
Structures: 6YSL
PMIDs: 1624413, 9384377
Pfam: PF01618, PF00691

1.A.30.1.4  The flagellar motor (smf-dependent) (MotPS) (Ito et al., 2004)
Example: MotPS (YtxDE) of Bacillus subtilis MotP (YtxD) (MotA homologue) (P39063) MotS (YtxE) (MotB homologue) (P39064) [Bacteria]
Substrates: sodium(1+)
Proteins: ytxD (P39063) - Uncharacterized protein YtxD - Bacillus subtilis (strain 168); ytxE (P39064) - Uncharacterized protein YtxE - Bacillus subtilis (strain 168)
PMIDs: 7934817, 9387221, 9384377
Pfam: PF01618, PF00691

1.A.30.1.5  The H+-driven flagellar motor complex, MotABXY (MotXY are required for systems 1.A.30.1.5 and 1.A.30.1.6; Koerdt et al., 2009). Mot
Example: The H+-driven flagellar motor complex of Shewanella oneidensis MotA (Q8E9J0) MotB (Q8E9J1) MotX (Q8EAG6) MotY (D4ZJA6) [Bacteria]
Substrates: hydron
Proteins: Q8E9J0 - Chemotaxis motA protein - Shewanella oneidensis - 3 TMS - Membrane / Multi-pass membrane protein; Q8E9J1 - Chemotaxis motB protein - Shewanella oneidensis - 1 TMS; Q8EAG6 - Sodium-type flagellar protein MotX - Shewanella oneidensis; D4ZJA6 - Sodium-type flagellar protein MotY - Shewanella violacea DSS12
PMIDs: 12368813, 20458400
Pfam: PF01618, PF00691, PF08238

1.A.30.1.6  The Na+-driven flagellar motor complex, PomAB MotXY (MotXY are required for systems 1.A.30.1.5 and 1.A.30.1.6; Koerdt et al., 2009)
Example: The Na+-driven flagellar motor complex of Shewanella oneidensis PomA (Q8EGR6) PomB (Q8EGR5) MotX (Q8EAG6) MotY (D4ZJA6) [Bacteria]
Substrates: sodium(1+)
Proteins: Q8EGR6 - Chemotaxis motA protein - Shewanella oneidensis - 4 TMS; Q8EGR5 - Sodium-driven polar flagellar protein PomB - Shewanella oneidensis - 1 TMS; Q8EAG6 - Sodium-type flagellar protein MotX - Shewanella oneidensis; D4ZJA6 - Sodium-type flagellar protein MotY - Shewanella violacea DSS12
PMIDs: 12368813, 20458400
Pfam: PF08238, PF00691, PF01618

1.A.30.1.7  The motor complex of the bacterial flagellum, MotAB. MotA is 295 aas long with about 5 putative TMSs in a 2 + 1 + 2 TMS arrangement, possibly with a C-terminal additional TMS. MotB is 309 aas long with a single N-terminal TMS. They comprise the stator element of the flagellar motor complex and are required for rotation of the flagellar motor. Together they form the transmembrane proton channel. These two proteins are 94 and 91% identical to the E. coli complex (TC# 1.A.30.1.1) (Morimoto and Minamino 2014).
Example: MotAB of Salmonella enterica, subspecies Typhimurium
Substrates: sodium(1+), proton
Proteins: motA (P55891) - Motility protein A - Salmonella typhimurium (strain LT2 / SGSC1412 / ATCC 700720) - 5 TMS - Cell inner membrane / Multi-pass membrane protein; motB (P55892) - Motility protein B - Salmonella typhimurium (strain LT2 / SGSC1412 / ATCC 700720) - 1 TMS - Cell inner membrane / Single-pass type II membrane protein

Subfamily 1.A.30.2: The TonB-ExbB-ExbD/TolA-TolQ-TolR (Exb) Family of Energizers for Outer Membrane Receptor (OMR)-Mediated Active Transport Family

1.A.30.2.1  The TonB energy-transducing system. ExbB/D (the putative H+ channel) are listed here; TonB is listed under TC# 2.C.1.1.1. Deletion of the cytoplasmic loop gives rise to immediate growth arrest (Bulathsinghala et al. 2013). The rotational surveillance and energy transfer (ROSET) model of TonB action postulates a mechanism for the transfer of energy from the IM to the OM, triggering iron uptake and concentration in the periplasm (Klebba 2016).
Example: The TonB system of E. coli ExbB (P0ABU7) ExbD (P0ABV2) [Gram-negative bacteria]
Substrates: sodium(1+), hydron
Proteins: exbB (P0ABU7) - Biopolymer transport protein ExbB - Escherichia coli (strain K12); exbD (P0ABV2) - Biopolymer transport protein ExbD - Escherichia coli (strain K12)
Structures: 2PFU, 5sv0, 5SV1, 5ZFP, 5ZFU, 5ZFV, 6TYI
PMIDs: 2670903, 9278503, 16738553, 8449962, 15919996, 1644779
Pfam: PF01618, PF02472

1.A.30.2.2  The TolA energy-transducing system. TolQ/R (the putative H+ channel) are listed here; TolA is listed under TC# 2.C.1.2.1, together with its auxiliary proteins. The channel is lined by TolR-Asp23, TolQ-Thr145 and TolQ-Thr178. The Tol-Pal complex, energized by TolQRA, and using the outer membrane proteins, BtuB and OmpF as receptors, is responsible for the uptake of colicin ColE9 and other bacteriocins; in this process, the complex in the outer membrane bridges and immobilizes the complex components in the inner membrane (Rassam et al. 2018). Salmonella Tol-Pal reduces outer membrane glycerophospholipid levels for envelope Hhomeostasis and survival during bacteremia in a process dependent on the TolQR channel (Masilamani et al. 2018).
Example: The TolA system of E. coli TolQ (P0ABU9) TolR (P0ABV8) [Gram-negative bacteria]
Substrates: sodium(1+), hydron
Proteins: tolQ (P0ABU9) - Tol-Pal system protein TolQ - Escherichia coli (strain K12) - 3 TMS - Cell inner membrane / Multi-pass membrane protein; tolR (P0ABV8) - Tol-Pal system protein TolR - Escherichia coli O157:H7 - 1 TMS - Cell inner membrane / Single-pass type II membrane protein
PMIDs: 3294803, 8905232, 9278503, 16738553, 8376353, 8331075, 8300535, 15919996, 11206551, 11258796
Pfam: PF01618, PF02472

1.A.30.2.3  Putative TolA Energizer, TolQ1/TolR1
Example: TolQ1/R1 of Myxococcus xanthus TolQ1 (Q1DFL7) TolR1 (Q1DFL8) [Proteobacteria]
Substrates: hydron
Proteins: MXAN_RS01350 (Q1DFL7) - TonB system transport protein ExbB/TolQ - Myxococcus xanthus (strain DK 1622) - 3 TMS - Membrane / Multi-pass membrane protein; Q1DFL8 - Biopolymer transport protein, ExbD/TolR family - Myxococcus xanthus

1.A.30.2.4  Putative TolA Energizer, TolQ2/TolR2
Example: TolQ2/R2 of Myxococcus xanthus TolQ2 (Q1D3D8) TolR2 (Q1D3D7) [Proteobacteria]
Substrates: hydron
Proteins: MXAN_RS22670 (Q1D3D8) - MotA/TolQ/ExbB proton channel family protein - Myxococcus xanthus (strain DK 1622) - 3 TMS; MXAN_RS22675 (Q1D3D7) - Biopolymer transport protein, ExbD/TolR family - Myxococcus xanthus (strain DK 1622) - 1 TMS

1.A.30.2.5  Putative TolA Energizer, TolQ3/TolR3
Example: TolQ3/R3 of Myxococcus xanthus TolQ3 (Q1CYB8) TolR3 (Q1CYB7) [Proteobacteria]
Substrates: hydron
Proteins: MXAN_RS31405 (Q1CYB8) - MotA/TolQ/ExbB proton channel family protein - Myxococcus xanthus (strain DK 1622) - 3 TMS; MXAN_RS31410 (Q1CYB7) - Transport energizing protein, ExbD/TolR family - Myxococcus xanthus (strain DK 1622) - 1 TMS

1.A.30.2.6  Putative TolA Energizer, TolQ4/TolR4
Example: TolQ4/R4 of Myxococcus xanthus TolQ4 (Q1DE42) TolR4 (Q1DE41) [Proteobacteria]
Substrates: hydron
Proteins: MXAN_RS03940 (Q1DE42) - MotA/TolQ/ExbB proton channel family protein - Myxococcus xanthus (strain DK 1622) - 3 TMS - Membrane / Multi-pass membrane protein; MXAN_RS03945 (Q1DE41) - Transport energizing protein, ExbD/TolR family - Myxococcus xanthus (strain DK 1622) - 1 TMS - Membrane / Single-pass type II membrane protein

1.A.30.2.7  Putative TolA-dependent Energizer, TolQ5/TolR5 or AglX/AglV. Identified as an essential motor for adventurous gliding motility (Nan et al. 2011).
Example: TolQ5/R5 or AglX/AglV of Myxococcus xanthus TolQ5 (Q1D0D3) TolR5 (Q1D0D2) [Proteobacteria]
Substrates: hydron
Proteins: MXAN_RS27885 (Q1D0D3) - Transporter, MotA/TolQ/ExbB proton channel family - Myxococcus xanthus (strain DK 1622) - 3 TMS - Membrane / Multi-pass membrane protein; Q1D0D2 - Transport energizing protein TolR - Myxococcus xanthus (strain DK 1622) - 1 TMS

1.A.30.2.8  The putative ExbBD energizer (H+-channel).
Example: ExbBD of Leptospira interrogans ExbB (Q8EXJ4) ExbD (Q8EXJ5) [Spirochaetes]
Substrates: hydron
Proteins: Q8EXJ4 - TolQ-like transport protein - Leptospira interrogans serogroup Icterohaemorrhagiae serovar Lai (strain 56601) - 3 TMS; Q8EXJ5 - ExbD-related biopolymer transport protein - Leptospira interrogans serogroup Icterohaemorrhagiae serovar Lai (strain 56601) - 1 TMS - Membrane / Single-pass type II membrane protein

1.A.30.2.9  TolQ/TolR
Example: TolQ/R of Leptospira interrogans [Spirochaetes]
Substrates: hydron
Proteins: Q8F191 - ExbD-related biopolymer transport protein - Leptospira interrogans serogroup Icterohaemorrhagiae serovar Lai (strain 56601) - 1 TMS - Membrane / Single-pass type II membrane protein; Q8F192 - Biopolymer transport protein TolQ - Leptospira interrogans serogroup Icterohaemorrhagiae serovar Lai (strain 56601) - 4 TMS - Membrane / Multi-pass membrane protein

1.A.30.2.10  Putative biopolymer transport proteins ExbB/ExbD-like 3 (Sll1404/Sll1405). Involved in the TonB-dependent energy-dependent transport of iron-siderophores via FhuA (Sll1406; TC# 1.B.14.2.9) using TonB (TC# 2.C.1.3.1) (Qiu et al. 2018). ExbB may protect ExbD from proteolytic degradation and functionally stabilizes TonB.
Example: ExbBD of Synechocystis sp. (strain PCC 6803 / Kazusa)
Proteins: sll1404 (P72604) - Putative biopolymer transport protein ExbB-like 3 - Synechocystis sp. (strain ATCC 27184 / PCC 6803 / Kazusa) - 3 TMS; P72603 - Sll1405 protein - Synechocystis sp. (strain PCC 6803 / Kazusa) - 1 TMS

1.A.30.2.11  ExbB/ExbD/ExbD' of 254 aas, 150 aas, and 147 aas, respectively, with 3, 1 and 1 TMSs, respectively. The genes encoding these three proteins are adjacent to each other. ExbD and TonB (TC# 2.C.1.3.1) interact directly (Qiu et al. 2018).
Example: ExbB/ExbD/ExbD' of Synechocystis sp. (strain PCC 6803 / Kazusa)
Substrates: proton
Proteins: sll0477 (Q55834) - Putative biopolymer transport protein ExbB-like 1 - Synechocystis sp. (strain ATCC 27184 / PCC 6803 / Kazusa) - 3 TMS - Cell inner membrane / Multi-pass membrane protein; Q55832 - Sll0479 protein - Synechocystis sp. (strain PCC 6803 / Kazusa) - 1 TMS; Q55833 - Sll0478 protein - Synechocystis sp. (strain PCC 6803 / Kazusa) - 1 TMS - Cell membrane / Single-pass type II membrane protein

1.A.30.2.12  Putative biopolymer transport system, comprising a probable proton channel, ExbB/ExbD (Slr0677/Slr0678). These proteins energize one or more outer membrane receptors (1.B.14); probably involved in iron-siderophore uptake. ExbD interacts directly with TonB (TC# 2.C.1.3.1) (Qiu et al. 2018).
Example: Myxococcus xanthus glides over surfaces using two motility systems social-motility, powered by the retraction of type IV pili, and adventurous (A)-motility, powered by unknown mechanism(s). Nan et al. (2011) showed that AgmU, an A-motility protein, is part of a multiprotein complex that spans the inner membrane and periplasm of M. xanthus and presented evidence that periplasmic AgmU decorates a looped continuous helix that rotates clockwise as cells glide forward, reversing its rotation when cells reverse polarity. Inhibitor studies showed that the AgmU helix rotation is driven by the proton motive force and depends on actin-like MreB cytoskeletal filaments. The AgmU motility complex interacts with the MotAB homologs, AglQR, the presumed channel-forming motor. A mechanochemical model was suggested in which driven motors, similar to bacterial flagellar stator complexes, run along an endless looped helical track, driving rotation of the track. Deformation of the cell surface by the AgmU-associated proteins may create pressure waves in the slime, pushing cells forward (Nan et al. 2011). [Eukaryota Metazoa ExbB/ExbD of Synechocystis sp. (strain PCC 6803 / Kazusa) 1.A.30.3: The Adventurous Gliding Motility Motor (AglRS) Family]
Substrates: proton

Subfamily 1.A.30.3: The Adventurous Gliding Motility Motor (AglRS) Family

1.A.30.3.1  TolQ (DUF2149)/TolR
Example: TolQ/TolR of Geobacter sp. M18 TolQ TolR [δ-Proteobacteria]
Substrates: hydron
Proteins: E8WU35 - MotA/TolQ/ExbB proton channel - Geobacter sp. (strain M18) - 3 TMS - Membrane / Multi-pass membrane protein; E8WTG4 - Biopolymer transport protein ExbD/TolR - Geobacter sp. (strain M18) - 2 TMS

1.A.30.3.2  Motor for adventurous motility, AglR (a TolQ homologue)/AglS (a TolR homologue) (Nan et al. 2011). The mechanism by which the AglRS proteins energize adventurous gliding motility has been proposed (Jakobczak et al. 2015; Mignot and Nöllmann 2017).
Example: AglQ/AglR of Myxococcus xanthus [δ-Proteobacteria]
Substrates: hydron
Proteins: Q84FB8 - Adventurous gliding motility protein R - Myxococcus xanthus - 3 TMS; Q84FB6 - Adventurous gliding motility protein S - Myxococcus xanthus - 1 TMS - Membrane / Single-pass type II membrane protein

1.A.30.3.3  Adventurous gliding motility proteins AglR, AglS and AglV. These three proteins presumably function in gliding motility but are homologues of MotA/ExbB, MotB/ExbD and MotB/ExbD, respectively.
Example: AglRSV of Bdellovibrio bacteriovorus AglR, 248 aas and 3 TMSs (Q6MQP0) AglS, 165 aas and 1 TMS (Q6MQP2) AglV, 149 aas and 1 TMS (Q6MQP1)
Substrates: hydron
Proteins: Q6MQP0 - Putative adventurous gliding motility protein R - Bdellovibrio bacteriovorus (strain ATCC 15356 / DSM 50701 / NCIB 9529 / HD100) - 3 TMS - Membrane / Multi-pass membrane protein; BD_RS01935 (Q6MQP1) - Putative Adventurous gliding motility protein V - Bdellovibrio bacteriovorus (strain ATCC 15356 / DSM 50701 / NCIB 9529 / HD100) - 1 TMS - Cell membrane / Single-pass type II membrane protein; BD_RS01930 (Q6MQP2) - Uncharacterized protein - Bdellovibrio bacteriovorus (strain ATCC 15356 / DSM 50701 / NCIB 9529 / HD100) - 1 TMS - Cell membrane / Single-pass type II membrane protein

1.A.30.3.4  Putative gliding motility energizing system, AglR/AglS/AglS'. Similar to the three components of another system in the same organism with TC# 1.A.30.3.3.
Example: AglR/S/S' of Bdellovibrio bacteriovorus
Substrates: hydron
Proteins: Q6MKL1 - Adventurous gliding motility protein R - Bdellovibrio bacteriovorus (strain ATCC 15356 / DSM 50701 / NCIB 9529 / HD100) - 3 TMS - Membrane / Multi-pass membrane protein; BD_RS10875 (Q6MKL2) - Uncharacterized protein - Bdellovibrio bacteriovorus (strain ATCC 15356 / DSM 50701 / NCIB 9529 / HD100) - 1 TMS - Cell membrane / Single-pass type II membrane protein; Q6MKL3 - Adventurous gliding motility protein S - Bdellovibrio bacteriovorus (strain ATCC 15356 / DSM 50701 / NCIB 9529 / HD100) - 1 TMS - Cell membrane / Single-pass type II membrane protein

Subfamily 1.A.30.4: The SiiAB (SiiAB) Family of Putative Energizer for Giant Adhesin Exporters

1.A.30.4.1  SiiAB putative energizer of giant adhesin, SiiE (repetitive 5,559 aa protein) export (Wille et al. 2013).
Example: SiiAB of Salmonella enterica SiiA (210 aas; 1 TMS) (E1WEU7) SiiB (462 aas; 3 TMSs) (E1WEU8) [Proteobacteria]
Substrates: hydron
Proteins: E1WEU7 - Type I secretion-related protein - Salmonella typhimurium (strain SL1344) - 1 TMS; E1WEU8 - Hypothetical integral membrane protein - Salmonella typhimurium (strain SL1344) - 3 TMS

1.A.30.4.2  SiiA/B (MotB/A) homologues of 236 and 362 aas with 1 and 4 putative TMSs, respectively.
Example: SiiA/B of Sulfurimonas denitrificans (Thiomicrospira denitrificans) SiiA (MotB) homologue of 236 aas (Q30RA9) SilB (MotA) homologue of 362 aas (Q30RB0) [Proteobacteria]
Substrates: hydron
Proteins: Q30RA9 - Putative uncharacterized protein - Sulfurimonas denitrificans (strain ATCC 33889 / DSM 1251) - 1 TMS; Q30RB0 - MotA/TolQ/ExbB proton channel - Sulfurimonas denitrificans (strain ATCC 33889 / DSM 1251) - 4 TMS - Membrane / Multi-pass membrane protein

1.A.30.4.3  SiiA/B (MotB/A) homologues of 315 and 350 aas with 1 and 4 putative TMSs, respectively. Functions with the Type I (ABC) protein secretion exporter of TC# 3.A.1.109.6).
Example: SiiA/B homologues of Desulfovibrio salexigens SiiA homologue (315 aas; C6BWI8) SiiB homologue (350 aas; C6BWI5) [Proteobacteria]
Substrates: hydron
Proteins: C6BWI8 - Putative uncharacterized protein - Desulfovibrio salexigens (strain ATCC 14822 / DSM 2638 / NCIB 8403 / VKM B-1763) - 1 TMS; C6BWI5 - Putative uncharacterized protein - Desulfovibrio salexigens (strain ATCC 14822 / DSM 2638 / NCIB 8403 / VKM B-1763) - 4 TMS

1.A.30.5.1  Uncharacterized MotA homologue of 301 aas and 3 to 5 TMSs. If 5, TMSs 1, 4 and 5 are strongly hydrophobic while TMSs2 and 3 are quite hydrophilic. The gene encoding this protein is flanked by genes encoding two large proteins, one anotated as a microtubule binding protein but showing limited sequence similarity to TolA (522 aas and one N-terminal TMS; Q6MNS1) and the other a large Ala/Glu-rich protein (794 aas with an N-terminal phosphopeptide binding motif (FHA), two ATP synthase domains (B and E), and one TMS near the C-terminus; Q6MNS3).
Example: UP of Bdellovibrio bacteriovorus
Substrates: hydron
Protein: BD_RS05330 (Q6MNS0) - Uncharacterized protein - Bdellovibrio bacteriovorus (strain ATCC 15356 / DSM 50701 / NCIB 9529 / HD100) - 3 TMS

1.A.30.6.1  ZorA/ZorB forming a putative proton channel. ZorA (704 aas; 4 TMSs; ABS66238; a putative methyl chemotaxis protein) is a very distant MotA homologue showing most sequence similarity to TC# 1.A.30.5.1) while ZorB is a clear MotB homologue (254 aas with 1 N-terminal TMS; ABS66239; hits 1.A.30.1.4 with a score of e-09). This system is proposed to function as an anti-phage defense system. ZorAB are only two such components, suggested to have proton channel activity (Doron et al. 2018).
Example: ZorAB of Xanthobacter autotrophicus Py2
Proteins: ABS66238 - ABS66238.1 hypothetical protein Xaut_0987 - Xanthobacter versatilis; ABS66239 - ABS66239.1 OmpA/MotB domain protein - Xanthobacter autotrophicus Py2 - 1 TMS

1.A.30.6.2  ZorA/ZorB (MotAB homologues) of 704 aas with 3 TMSs and 254 aas with 1 N-terminal TMS.
Example: ZorAB of Pseudomonas aeruginosa
Proteins: ABR84348 - ABR84348.1 methyl-accepting chemotaxis protein - Pseudomonas aeruginosa PA7 - 3 TMS; ABR81630 - ABR81630.1 flagellar motor protein - Pseudomonas aeruginosa PA7 - 1 TMS

1.A.30.6.3  ZorA/ZorB components of an anti-phage defense system (Doron et al. 2018).
Example: ZorAB of Acinetobacter baumannii
Proteins: EMU26880 - EMU26880.1 hypothetical protein ABNIH19_16992 - Acinetobacter baumannii ABNIH19 - 3 TMS; EMU26879 - EMU26879.1 hypothetical protein ABNIH19_16987 - Acinetobacter baumannii ABNIH19 - 1 TMS

1.A.30.6.4  ZorAB, putative H+ channel proteins, MotAB homologues, functioning in defense against phage attack (Doron et al. 2018).
Example: ZorAB of E. coli PA10
Proteins: EIN79902 - EIN79902.1 hypothetical protein ECPA10_1513 - Escherichia coli PA10 - 3 TMS; EIN79901 - EIN79901.1 hypothetical protein ECPA10_1512 - Escherichia coli PA10 - 1 TMS

1.A.30.6.5  ZorAB, putative proton channel proteins, homologues of MotAB, possibly involved in resistance to phage invasion (Doron et al. 2018).
Example: ZorAB of Acidaminococcus fermentans DSM 20731
Protein: ADB47624 - ADB47624.1 hypothetical protein Acfer_1263 - Acidaminococcus fermentans DSM 20731 - 3 TMS

1.A.30.6.6  ZorA (673 aas amd 3 - 4 TMSs)/ZorB (248 aas and 1 N-terminal TMS)
Example: ZorAB of Prochlorothrix hollandica PCC 9006
Proteins: KKI99610 - KKI99610.1 hypothetical protein PROH_06800 - Prochlorothrix hollandica PCC 9006 = CALU 1027 - 2 TMS; KKI99609 - KKI99609.1 hypothetical protein PROH_06795 - Prochlorothrix hollandica PCC 9006 = CALU 1027 - 2 TMS

1.A.30.6.7  ZorAB
Example: ZorAB of Thermosipho africanus
Protein: EKF49049 - EKF49049.1 viral A-type inclusion protein repeat protein - Thermosipho africanus H17ap60334 - 3 TMS

1.A.30.6.8  ZorA (472 aas and 3 TMSs)/ZorB (222 aas and 1 N-terminal TMS.
Example: ZorAB of Spirosoma linguale
Proteins: ADB42634 - ADB42634.1 hypothetical protein Slin_6678 (plasmid) - Spirosoma linguale DSM 74 - 2 TMS; ADB42633 - ADB42633.1 conserved hypothetical protein (plasmid) - Spirosoma linguale DSM 74 - 1 TMS